A pathway in Homo sapiens.

Interactions (the order is not curated; it follows the arrows of the diagram):
1. Cu⁺ is linked to Cu⁺ (with SLC11A2)
2. XAF1 -| XIAP
3. XIAP -| COMMD1
4. XIAP -| CASP3
5. COMMD1 -> ATP7A [golgi apparatus]
6. ATP7B [vesicle] -> Cu⁺ (dashed line)
7. Cu⁺ is linked to Cu⁺ (with Metalloreductase (SLC31A1))
8. Cu⁺ is linked to CCS
9. Cu⁺ is linked to COX17
10. Cu⁺ is linked to ATOX1
11. CCS -> SOD1
12. COX17 -> COX17 (dashed line)
13. COX17 -> COX11 [mitochondria]
14. ATOX1 -> ATP7A [golgi apparatus]
15. ATOX1 -> ATOX1 [nucleus]
16. Cu⁺ [vesicle] -> nucleus
17. vesicle is linked to vesicle
18. Cu⁺ [vesicle] is linked to Cu⁺ (with SLC31A2)
19. vesicle -> Cu⁺ (dashed line)
20. PIK3CA -> AKT (AKT1) (inhibited by PTEN)
21. AKT (AKT1) -| (FOXO1, FOXO3)
22. AKT (AKT1) -| GSK3B
23. AKT (AKT1) -> MDM2
24. GSK3B -> MAPT [golgi apparatus]
25. GSK3B -> APC [golgi apparatus]
26. GSK3B -| CCND1 [nucleus]
27. GSK3B -| MDM2
28. MDM2 -| TP53

Also drawn, without a connecting line: (STEAP2, STEAP1, STEAP3, STEAP4); (STEAP4, STEAP3); (MT1A, MT1B, MT1E, MT1F, MT1G, MT1H, MT1JP, MT1L, MT1X, MT2A, MT3, MT4); (MTF2, MTF1, JUN); (ADAM9, ADAM10, ADAM17); Cu²⁺; ATP7B [golgi apparatus]; SLC31A1; SP1 [nucleus]; CPHL1P [vesicle]; SOD3 [vesicle]; ATP7A; BACE1; APP

Genes and proteins (55): MTF2, STEAP2, APP, STEAP1, SP1, STEAP4, ADAM9, ADAM10, ADAM17, STEAP3, FOXO1, CCS, SLC31A1, COMMD1, SLC31A2, MT1A, MT1B, MT1E, MT1F, MT1G, MT1H, MT1JP, MT1L, MT1X, MT2A, MT3, MT4, PRNP, ATP7B, XAF1, ATOX1, MDM2, TP53, PIK3CA, MTF1, CPHL1P, ATP7A, CASP3, CCND1, JUN, AKT1, SOD3, BACE1, COX11, COX17, XIAP, FOXO3, SOD1, PTEN, GSK3B, SLC11A2, SCO1, SCO2, MAPT, APC

Metabolites: Cu⁺, Cu²⁺

This is the pathway: Copper homeostasis
Organism: Homo sapiens. WikiPathways WP3286.
Classified as: copper homeostasis pathway

Copper is a redox-active transition metal and an essential trace element for life. It is a catalytic cofactor for numerous enzymes involved in critical biological processes (e.g. detoxification by oxygen free radicals, angiogenesis, pigmentation, peptide hormone production, etc.). However, "free" copper is harmful for cells because it can generate ROS that leads to cellular damage. Thus, all organisms and cells maintain a tight control of its uptake, trafficking and export. This process is rather intricate and requires an interplay between numerous biomolecules (e.g. proteins, metabolites) that act as copper ions importers (CTR1, CTR2, DMT1, Prp, APP), chaperones (CCS, ATOX1, COX17, COMMD1) and exporters (ATP7A, ATP7B). Copper ions and Cu-independent stimuli (hormone, oxygen, phosphorylation and ubiquination) seem to affect localization and expression of Cu-transporters and chaperones. Potential targets of copper ions seem to be crucial signaling pathways, such as PI3K/Akt, in which copper induces insulin-like effects. Copper dyshomeostasis could be implicated in cancer and a number of neurodegenerative diseases, including Alzheimer's disease, Parkinson's disease, prion disease and ALS.

Proteins on this pathway have targeted assays available via the CPTAC Assay Portal.

Diagram labels: Legend; Apical side; MTs; STEAP; Basolateral side
References:
- Lutsenko S (2010) Human copper homeostasis: a network of interconnected pathways. Curr Opin Chem Biol. PMID 20117961
- Nevitt T et al. (2012) Charting the travels of copper in eukaryotes from yeast to mammals. Biochim Biophys Acta. PMID 22387373
- Mufti AR et al. (2007) XIAP: cell death regulation meets copper homeostasis. Arch Biochem Biophys. PMID 17382285
- Kim BE et al. (2008) Mechanisms for copper acquisition, distribution and regulation. Nat Chem Biol. PMID 18277979
- Song IS et al. (2008) Transcription factor Sp1 plays an important role in the regulation of copper homeostasis in mammalian cells. Mol Pharmacol. PMID 18483225
- Ba LA et al. (2009) Metal trafficking: from maintaining the metal homeostasis to future drug design. Metallomics. PMID 21305127